Fatty Acid Metabolism in Homo sapiens
Subsystem of RECON1, a genome-scale metabolic model of Homo sapiens. It holds 42 reactions and 18 genes.

1. Dodecenoyl-Coenzyme A delta isomerase
   Trans-Dodec-2-enoyl-CoA <=> 3-dodecenoyl CoA  (mitochondria)
   Genes: ECI1

2. Acetyl CoA C acetyltransferase  octanoyl CoA   peroxisomal, EC 2.3.1.9, 2.3.1.16
   3-Oxodecanoyl-CoA + CoA => Acetyl-CoA + Octanoyl-CoA (n-C8:0CoA)  (peroxisome/glyoxysome)
   Genes: ACAA1

3. Carnitine O acetyltransferase  reverse direction  peroxisomal, EC 2.3.1.7
   Acetyl-CoA + L-Carnitine <=> O Acetylcarnitine + CoA  (peroxisome/glyoxysome)
   Genes: CRAT

4. Acetyl CoA C acyltransferase  decanoyl CoA   peroxisomal, EC 2.3.1.9
   3-Oxododecanoyl-CoA + CoA => Acetyl-CoA + Decanoyl-CoA (n-C10:0CoA)  (peroxisome/glyoxysome)
   Genes: ACAA1

5. Acetyl CoA C acetyltransferase  dodecanoyl   peroxisomal, EC 2.3.1.9, 2.3.1.16
   3-Oxotetradecanoyl-CoA + CoA => Acetyl-CoA + Dodecanoyl-CoA (n-C12:0CoA)  (peroxisome/glyoxysome)
   Genes: ACAA1

6. Acetyl CoA acyltransferase  tetradecanoyl CoA   peroxisomal, EC 2.3.1.9, 2.3.1.16, 2.3.1.155
   3-Oxohexadecanoyl-CoA + CoA => Acetyl-CoA + Tetradecanoyl-CoA (n-C14:0CoA)  (peroxisome/glyoxysome)
   Genes: ACAA1

7. Acetyl CoA acyltransferase  hexadecanoyl CoA   peroxisomal
   3-Oxooctadecanoyl-CoA + CoA => Acetyl-CoA + Palmitoyl-CoA (n-C16:0CoA)  (peroxisome/glyoxysome)
   Genes: ACAA1

8. Acyl CoA oxidase  hexadecanoyl CoA   peroxisomal
   O2 + Palmitoyl-CoA (n-C16:0CoA) => Hydrogen peroxide + Trans-Hexadec-2-enoyl-CoA  (peroxisome/glyoxysome)
   Genes: ACOX1 or ACOX1

9. Peroxisomal acyl CoA thioesterase, EC 3.1.2.22, 3.1.2.2
   H2O + Palmitoyl-CoA (n-C16:0CoA) => CoA + H+ + Hexadecanoate (n-C16:0)  (peroxisome/glyoxysome)
   Genes: ACOT8 or ACOT8 or ACOT8 or ACOT2

10. Acetyl CoA acyltransferase  tetracosanoyl CoA   peroxisomal
   3 Oxohexacosyl CoA + CoA => Acetyl-CoA + Tetracosanoyl CoA n C240CoA  (peroxisome/glyoxysome)
   Genes: ACAA1

11. Aldehyde dehydrogenase (pristanal, NAD)
   H2O + NAD+ + Pristanal c => 2 H+ + NADH + Pristanic acid  (cytosol)
   Genes: ALDH3A2

12. Carnitine O-acetyltransferase, endolasmic reticulum, EC 2.3.1.7
   Acetyl-CoA + L-Carnitine <=> O Acetylcarnitine + CoA  (endoplasmic reticulum)
   Genes: CRAT

13. Carnitine O aceyltransferase  mitochondrial, EC 2.3.1.7
   O Acetylcarnitine + CoA <=> Acetyl-CoA + L-Carnitine  (mitochondria)
   Genes: CRAT

14. Acetyl Coa carboxylase  mitochondrial, EC 6.4.1.2
   Acetyl-CoA + ATP + Bicarbonate => ADP + H+ + Malonyl CoA + Phosphate  (mitochondria)
   Genes: ACACB

15. Malonyl-CoA Decarboxylase, mitochondrial, EC 4.1.1.9
   H+ + Malonyl CoA => Acetyl-CoA + CO2  (mitochondria)
   Genes: MLYCD

16. Malonyl CoA ACP transacylase  mitochondrial, EC 2.3.1.85, 2.3.1.86, 2.3.1.0, 2.3.1.39, 2.3.1.-
   Acyl carrier protein + Malonyl CoA <=> CoA + Malonyl-[acyl-carrier protein]  (mitochondria)
   Genes: MCAT or MCAT

17. DMNONCRNCPT2
   CoA + 4,8 dimethylnonanoyl carnitine => L-Carnitine + 4,8 dimethylnonanoyl-CoA  (mitochondria)

18. Carnitine dimethyl nonanoyl transferase, revsible, peroxisomal
   L-Carnitine + 4,8 dimethylnonanoyl-CoA <=> CoA + 4,8 dimethylnonanoyl carnitine  (peroxisome/glyoxysome)
   Genes: CRAT or CROT

19. Fatty-acyl-ACP hydrolase, EC 3.1.2.21
   Dodecanoyl-ACP (n-C12:0ACP) + H2O <=> Acyl carrier protein + Dodecanoate (n-C12:0) + H+  (cytosol)
   Genes: OLAH

20. Acetyl-CoA ACP transacylase, EC 2.3.1.180, 2.3.1.85, 2.3.1.86, 2.3.1.179, 2.3.1.-, 2.3.1.38, 2.3.1.41
   Acyl carrier protein + Acetyl-CoA <=> Acetyl-ACP + CoA  (cytosol)
   Genes: FASN

21. Fatty-acyl-ACP hydrolase, EC 3.1.2.14
   H2O + Myristoyl-ACP (n-C14:0ACP) <=> Acyl carrier protein + H+ + Tetradecanoate (n-C14:0)  (cytosol)
   Genes: OLAH

22. Fatty-acyl-ACP hydrolase, EC 3.1.2.14
   H2O + Cis-tetradec-7-enoyl-[acyl-carrier protein] (n-C14:1) <=> Acyl carrier protein + H+ + Tetradecenoate (n-C14:1)  (cytosol)
   Genes: OLAH

23. Fatty-acyl-ACP hydrolase, EC 3.1.2.14
   H2O + Palmitoyl-ACP (n-C16:0ACP) <=> Acyl carrier protein + H+ + Hexadecanoate (n-C16:0)  (cytosol)
   Genes: OLAH

24. Fatty-acyl-ACP hydrolase, EC 3.1.2.14
   H2O + Cis-hexadec-9-enoyl-[acyl-carrier protein] (n-C16:1) <=> Acyl carrier protein + H+ + Hexadecenoate (n-C16:1)  (cytosol)
   Genes: OLAH

25. Fatty acyl ACP hydrolase, EC 3.1.2.14
   H2O + Octadecanoyl-ACP (n-C18:0ACP) <=> Acyl carrier protein + H+ + Octadecanoate (n-C18:0)  (cytosol)
   Genes: OLAH

26. Fatty acyl ACP hydrolase, EC 3.1.2.14
   H2O + Cis-octadec-11-enoyl-[acyl-carrier protein] (n-C18:1) <=> Acyl carrier protein + H+ + Octadecenoate (n-C18:1)  (cytosol)
   Genes: OLAH

27. Fatty-acyl-ACP hydrolase
   H2O + Linoleic acid ACP (all cis) <=> Acyl carrier protein + H+ + Linoleic acid (all cis C18:2) n-6  (cytosol)

28. Fatty-acyl-ACP hydrolase
   H2O + Linoelaidic acid ACP (all trans) <=> Acyl carrier protein + H+ + Linoelaidic acid (all trans C18:2)  (cytosol)

29. Fatty acyl ACP hydrolase
   H2O + Octadecynoyl ACP n C182ACP <=> Acyl carrier protein + H+ + Octadecadienoate n C182  (cytosol)
   Genes: OLAH

30. Malonyl-CoA-ACP transacylase, EC 2.3.1.85, 2.3.1.86, 2.3.1.0, 2.3.1.39, 2.3.1.-
   Acyl carrier protein + Malonyl CoA <=> CoA + Malonyl-[acyl-carrier protein]  (cytosol)
   Genes: FASN

31. Formyl coa hydrolase, EC 3.1.2.10
   Formyl-CoA(4-) + H2O => CoA + Formate + 5 H+  (cytosol)

32. Formate dehydrogenase, EC 1.2.1.2
   Formate + NAD+ => CO2 + NADH  (cytosol)
   Genes: ALDH1L1

33. 2-hydroxyphytanoyl-CoA lyase, EC 4.1.2
   4 H+ + 2-Hydroxyphytanoyl-CoA => Formyl-CoA(4-) + Pristanal c  (peroxisome/glyoxysome)
   Genes: HYAL6P

34. Lipase, extracellular
   Diacylglycerol (homo sapiens) + H2O => Rtotal c + H+ + Monoacylglycerol 2 (homo sapiens)  (extracellular space)
   Genes: LIPC

35. Lipase, extracellular
   H2O + Monoacylglycerol 2 (homo sapiens) => R total 2 position + Glycerol + H+  (extracellular space)
   Genes: LIPC

36. Malonyl-CoA Decarboxylase peroxisomal, EC 4.1.1.9
   H+ + Malonyl CoA => Acetyl-CoA + CO2  (peroxisome/glyoxysome)
   Genes: MLYCD

37. Lecithin-cholesterol acyltransferase
   Chsterol c + Phosphatidylcholine (homo sapiens) => Lysophosphatidylcholine (homo sapiens) + Cholesterol ester (from FULLR2)  (extracellular space)
   Genes: LCAT

38. Peroxisomal acyl-CoA thioesterase
   H2O + Pristanoyl-CoA; 2,6,10,14-tetramethylpentadecanoyl-CoA => CoA + H+ + Pristanic acid  (peroxisome/glyoxysome)
   Genes: ACOT2

39. Peroxisomal acyl-CoA thioesterase
   H2O + Phytanoyl-CoA(4-) => CoA + H+ + Phytanic acid  (peroxisome/glyoxysome)
   Genes: ACOT2

40. Peroxisomal acyl-CoA thioesterase, EC 3.1.2.-
   Adrenyl coenzyme A + H2O => Adrenic acid + CoA + H+  (peroxisome/glyoxysome)
   Genes: ACOT2

41. Acetyl-CoA carboxylase, EC 6.4.1.2
   Acetyl-CoA + ATP + Bicarbonate => ADP + H+ + Malonyl CoA + Phosphate  (cytosol)
   Genes: ACACA or ACACA or (ACACA and ACACB) or (ACACB and ACACA) or ACACA or ACACA or (ACACB and ACACA) or (ACACB and ACACA) or ACACA or (ACACA and ACACB)

42. Malonyl-CoA Decarboxylase cytoplasmic, EC 4.1.1.9
   H+ + Malonyl CoA => Acetyl-CoA + CO2  (cytosol)
   Genes: MLYCD

Genes: ECI1, ACAA1, ACOX1, FASN, ACACA, ACACB, ALDH3A2, CRAT, CROT, OLAH, ALDH1L1, HYAL6P, LIPC, MLYCD, MCAT, LCAT, ACOT8, ACOT2